A lipid-related gene of Saccharomyces cerevisiae S288c (LIPID MAPS Proteome Database).

Function: May be required for vacuolar fusion. Overexpression leads to fragmentation of vacuoles, missorting of the vacuolar enzyme carboxypeptidase Y (CPY) to the exterior of the cell and accumulation of multivesicular bodies inside the cell. {ECO:0000269 PubMed:12553664}.
Subcellular Location: Vacuole membrane {ECO:0000269 PubMed:12553664}; Peripheral membrane protein {ECO:0000269 PubMed:12553664}. Note=Binds to various phospholipids.
Subunit: Homomultimer. Interacts with YPT7 and VPS33. {ECO:0000269 PubMed:12553664}.
GO function: identical protein binding (IPI); phospholipid binding (IDA)
GO process: vacuole fusion, non-autophagic (IMP)
GO component: fungal-type vacuole membrane (IDA)

Name of this entry: IVY1, Ivy1p (Saccharomyces cerevisiae S288c).